Putative ATP-dependent RNA helicase DHX33 (gene DHX33, UniProt Q9H6R0, HMDBP11698, locus 17p13.2); also called DEAH box protein 33

Organism: Homo sapiens
EC: 3.6.4.13
Specific function: Stimulates RNA polymerase I transcription of the 47S precursor rRNA. Associates with ribosomal DNA (rDNA) loci where it is involved in POLR1A recruitment. Important element of nucleolar organization.

Associated metabolites:
Adenosine triphosphate; Water; ADP; Phosphate

Gene Ontology:
Biological process: positive regulation of transcription from RNA polymerase I promoter
Cellular component: nucleoplasm; nucleolus
Molecular function: ATP-dependent helicase activity; ATP binding; rDNA binding